DNA-deoxycytidine-dimer (cpd36714) in ModelSEED biochemistry

formula C18H22N6O20P4R4, charge -4; SMILES *OP(=O)([O-])OC[C@H]1O[C@@H](N2C(=O)N=C(N)C3C2C2C(=N)NC(=O)N([C@H]4C[C@H](OP(=O)([O-])O*)[C@@H](COP(=O)([O-])O*)O4)C23)C[C@@H]1OP(=O)([O-])O*

Synonyms: a dimer of non-adjacent 2'-deoxycytidines in DNA; cyclobutane_dCdC

MetaCyc DNA-deoxycytidine-dimer

Consumed in:
- 2 H2O + DNA-deoxycytidine-dimer <=> 2 DNA-containing-a-Apyrimidinic-Sites + 4,5-diamino-1,2,4a,4b,7,8,8a,8b-octahydro-1,3,6,8-tetraazabiphenylene-2,7-dione (rxn41863, EC 3.2.2.17)
- hn + DNA-deoxycytidine-dimer <=> 2 DNA-Cytosines (rxn46417)